Eukaryotic mitochondrial porin
Organism: Homo sapiens
Source: UniProt family, family

Members (3):
- VDAC1, VDAC2, VDAC3